Protein expression levels of glioma cancer cells mapped onto the GBM pathway map from the TCGA data set
Advances in Glioblastoma Multiforme Treatment: New Models for Nanoparticle Therapy. Elif Ozdemir-Kaynak, et al. Front Physiol. 2018;9:170. PMC5868458, Figure 4

The protein expression levels of glioma cancer cells mapped onto the GBM pathway map from the TCGA data set. In this diagram, The Human Protein Atlas database were used to obtain protein expression levels of glioma cancer cells. Special shapes used in the map represent different types of molecules which are given in the legend of the figure as protein complex, protein family, protein and small molecule, respectively. Lines and arrows show the relationship of the molecules. Each protein symbol (circle) is shown as pie chart to represent different expression levels of glioma cancer cell which are depicted in different colors. Olive for not available, deep sky blue for not detected, green for low expression, medium orchid for medium expression, and deep pink for high expression. The original GBM pathway map in the Cytoscape format was downloaded from (“The Cancer Genomics at cBio—Glioblastoma (TCGA)” n.d.).
